Pathway figure: Pathways of DNA double-strand break (DSB) repair and the resection-centric model for BRCA1-53BP1 interplay
Paper: New twist on BRCA1-mediated DNA recombination repair and tumor suppression. Dali Zong, et al. Trends Cell Biol. 2026 Jan;36(1). PMC12354295, F1
Text mining of the figure suggests these Homo sapiens genes: BRCA1, PALB2, BRCA2, RAD51

Caption: Metazoan cells possess multiple mechanisms to repair DSBs. The choice of repair pathway utilization is largely determined by the cell cycle position. Non-homologous end rejoining (NHEJ) is the dominant pathway in G1. It is a non-templated process that is capable of directly sealing DSBs with little or no end processing, but at the cost of potential errors. In S/G2, homologous recombination (HR) becomes available as DNA replication generates the sister chromatid, which is used as the repair template. To license HR, DSB ends must first undergo extensive end resection, which is promoted by BRCA1 and antagonized by 53BP1 (the latter also protects DSB ends in G1). Thereafter, BRCA1 recruits PALB2-BRCA2 to assemble RAD51 recombinase on resected DSB ends to initiate homology search. The presence of extensive sequence homology within the intact sister chromatid allows RAD51 to strand invade into it and prime high fidelity DNA synthesis to restore lost genetic information. Finally, HR is terminated when the D-loop intermediate is resolved. When HR is not possible due to RAD51 loading defects, mutagenic mechanisms such as DNA polymerase θ-mediated end joining (TMEJ) or single-strand annealing (SSA) may act on resected DSB ends that contain limited sequence homology (perhaps in G2/M), causing genomic instability. Notably, cells expressing mutant BRCA1 proteins, such as BRCA-Δ11, are HR defective due to impaired end resection and RAD51 loading. As both defects are reversed upon loss of 53BP1 and since end resection is a prerequisite for RAD51 assembly, it initially suggested that BRCA1’s key role in HR is to counteract 53BP1 to promote end resection. Created in BioRender. Zong, D. (2025) https://BioRender.com/q87h401
